Organism: Homo sapiens

Regulation collected from pathway and interaction resources:
- Signalling regulators without a cited paper, each activates (majority of sources) or inhibits [this gene product]: AKT3 [KEGG]
- Signalling regulators without a cited paper, each inhibits [this gene product]: MIR17HG, TFAP4 [KEGG]
- Signalling regulators without a cited paper, each activates [this gene product]: TP53 [KEGG]
- AR (Androgen receptor) regulates transcription of [this gene product] [HTRIdb; PMID 20610535]
- hsa-miR-224-5p targets the mRNA of [this gene product] [miRTarBase; PMID 24921914]
- Binding partners, no direction known: CPSF4 [HPRD, SPIKE; PMID 11060040, 16189514]; CREB3 [KEGG]; EPHB2 [KEGG]; FOXO3 [KEGG]; FOXO6 [KEGG]; HES1 [KEGG]; HEY1 [KEGG]; MAPK1 [KEGG]; RABGAP1L [KEGG]; RABGAP1L [KEGG]; SMAD2 [KEGG]; TP53 [KEGG]

Intercellular roles and location: cell surface, intracellular, plasma membrane, plasma membrane transmembrane, receptor, transmembrane, transporter

Target: SLC12A9
Identifier: Q9BXP2
Protein name: Solute carrier family 12 member 9